PSMB9 (Homo sapiens): relations recorded in Comparative Toxicogenomics Database
Gene-to-gene relations here were derived automatically, often by joining two papers through a shared chemical. They need not mean that one gene acts on the other.

PSMB9 changes the state of CASP3 [PMID 35506645].
PSMB9 controls expression of BAX [PMID 35506645]; BCL2 [PMID 35506645].
PSMB9 has its expression controlled by HLA-B [PMID 36423715]; NOG [PMID 27188386]; TGFB1 [PMID 30165855].
PSMB9 has its state changed by AQP7 [PMID 11972053, 32406909]; AQP9 [PMID 11972053, 19341753, 32406909]; AS3MT [PMID 28537708, 32406909]; CTSL [PMID 23968587, 32406909]; GSTO1 [PMID 16930657, 32406909]; PNP [PMID 12928150, 19248796, 32406909]; SLCO1B1 [PMID 16479312, 32406909].
PSMB9 is affected by 1-nitropyrene [PMID 19041380]; 17beta-estradiol [PMID 19619570, 21185374, 30165855, 32145629]; 2,2,2-trichloroethanol [PMID 36423715]; 2,3,7,8-tetrachlorodibenzodioxine [PMID 19619570, 21215274, 32109520]; Aflatoxin G1 [PMID 20381597]; BKM120 [PMID 36139627]; N-benzyloxycarbonyl-L-leucyl-L-leucyl-L-leucinal [PMID 31806706]; Vitamin E [PMID 19244175]; aflatoxin B1 [PMID 20106945, 30157460]; all-trans-retinoic acid [PMID 15498508, 15894607, 16140955, 23830798, 33167477]; arsenite(3-) [PMID 32406909]; azathioprine [PMID 22623647]; benzo[a]pyrene [PMID 23735875, 32717239]; bisphenol A [PMID 31601247, 31675489]; calcitriol [PMID 26485663]; cisplatin [PMID 23165153, 27392435, 27594783]; cyclosporin A [PMID 20106945, 22147139]; dexamethasone [PMID 31209803]; dicrotophos [PMID 28302478]; diuron [PMID 35967413]; dorsomorphin [PMID 27188386]; entinostat [PMID 27188386]; fulvestrant [PMID 31601247]; hydralazine [PMID 17183730]; ivermectin [PMID 32959892].
PSMB9 is affected by methotrexate [PMID 16817978]; methylarsonous acid [PMID 18448484]; microcystin RR [PMID 19111056]; nickel atom [PMID 25583101]; nickel sulfate [PMID 22714537]; paracetamol [PMID 17202759, 21420995]; phenylmercury acetate [PMID 26272509, 27188386]; pyrrolidine dithiocarbamate [PMID 36423715]; quartz [PMID 35506645]; quercitrin [PMID 25193878]; salicylic acid [PMID 23165153]; silicon dioxide [PMID 25351596, 25895662]; sodium arsenite [PMID 18448484]; sodium dodecyl sulfate [PMID 31734321]; sotorasib [PMID 36139627]; tamibarotene [PMID 15498508]; tolfenamic acid [PMID 23165153]; trametinib [PMID 36139627]; trichostatin A [PMID 24935251]; valproic acid [PMID 17183730, 21427059, 23527032, 24935251, 25979313, 27188386 and 1 more].
PSMB9 is in a complex with G3BP1.